Pathway figure: Immune checkpoint inhibitors: Immune checkpoint (ICP) molecules play a critical role in regulating immune responses
Paper: Myeloid Malignancies Beyond the Cell: Targeting the Tumour Microenvironment with Next-Generation Immunotherapies. Niloofar Amirian, et al. Cancers (Basel). 2026 Jun;18(11). PMC13257303, F1
Candidate Homo sapiens genes, from OCR of the figure and alias matching: CD86, CD80, SIRPA, CD47

Caption: Immune checkpoint inhibitors: Immune checkpoint (ICP) molecules play a critical role in regulating immune responses. Among them, PD-1/PD-L1 and CD47/SIRPα are key checkpoints that modulate anti-cancer immunity. In the PD-1/PD-L1 pathway, PD-1, expressed on T cells, binds to PD-L1 on tumour cells, thereby transmitting an inhibitory signal that suppresses T cell activation and allows tumour immune evasion. Similarly, in the CD47/SIRPα pathway, CD47, expressed on malignant cells, interacts with SIRPα on macrophages, delivering a “don’t eat me” signal that inhibits macrophage-mediated phagocytosis. Inhibition of these pathways with targeted agents can enhance immune-mediated tumour clearance. PD-L1 and CD47, which are expressed on malignant cells, can be blocked using monoclonal antibodies or bispecific antibodies. Likewise, SIRPα, expressed on macrophages as the CD47 ligand, can be inhibited by various therapeutic agents, including monoclonal antibodies and fusion proteins
